4-OHE in pulmonary hypertension; 4-OHEs competitively decrease the activity of 2-OHE2, inhibiting the formation of 2-ME2
Decoding the enigmatic estrogen paradox in pulmonary hypertension: delving into estrogen metabolites and metabolic enzymes. Qiang You, et al. Cell Mol Biol Lett. 2024;29(NA). PMC11653592, F4

The role of 4-OHE in pulmonary hypertension; 4-OHEs competitively decrease the activity of 2-OHE2, inhibiting the formation of 2-ME2. They activate ERs, leading to the production of free radicals and generation of ortho-quinones, resulting in ROS production and DNA damage, which can cause dysfunction of PAECs and promote the proliferation and migration of PASMCs. By binding to ARs, 4-OHEs increase VEGF expression and activate ERK1/2, JNK, and p38MAPK pathways and promote the proliferation of AECs; 4-OHEs induce DDR and upregulate the levels of proinflammatory cytokines IL-1β, IL-6, and TNF, potentially aggravating the deterioration of PH. However, 4-OHEs also increase HO-1 levels through the Nrf2–Keap1–ARE pathway, inhibiting oxidative stress and PASMCs proliferation and promoting apoptosis. In lung tissue, they enhance Nrf2 expression, reducing the levels of proinflammatory cytokines IL-8 and TNF. In LPS-stimulated macrophages, 4-OHEs upregulate GSTP1, decreasing the levels proinflammatory cytokines TNF, NO, iNOS, and COX-2, mitigating inflammation, and potentially ameliorating PH deterioration. Furthermore, they inhibit the PI3K–Akt–mTOR pathway and LC3-II levels, decrease p62 levels, and enhance autophagy stability. 4-OHEs, 4-hydroxyestrogens; 2-OHE2, 2-hydroxyestradiol; 2-ME2, 2-methoxyestradiol; ERs, estrogen receptors; ARs, adrenergic receptors; VEGF, vascular endothelial-derived growth factor; ERK1/2, extracellular signal-regulated kinases1/2; JNK, c-Jun N-terminal kinase; p38MAPK, p38 mitogen-activated protein kinase; AECs, arterial endothelial cells; DDR, DNA damage response; IL, interleukin; TNF, tumor necrosis factor; HO-1, heme oxygenase 1; Nrf2, nuclear factor E2-related factor 2; Keap1, Kelch-like ECH-associated protein 1; ARE, antioxidant response element; LPS, lipopolysaccharide; COX-2, cyclooxygenase-2; GSTP1, glutathione S-transferase P1; NO, nitric oxide; iNOS, inducible nitric oxide synthase; PI3K, phosphatidylinositol 3-kinase; Akt, protein kinase B; mTOR, mechanistic target of rapamycin; LC3-II, light chain 3-II

Candidate Homo sapiens genes, from OCR of the figure and alias matching: KEAP1, AR, GSTP1, MT-CO2, TNF, MTOR
